Pathway: glycine biosynthesis
Organism: Desulforudis audaxviator (strain MP104C)

Class: Amino-acid biosynthesis

Sub-pathway: glycine from L-serine
Step 1 of 1: Serine hydroxymethyltransferase, gene glyA (Daud_2147), UniProt B1I6M4, EC 2.1.2.1
  (6R)-5,10-methylene-5,6,7,8-tetrahydrofolate + glycine + H2O = (6S)-5,6,7,8-tetrahydrofolate + L-serine [RHEA:15481]
  Cofactors: pyridoxal 5'-phosphate
  Location: Cytoplasm
  Evidence for the pathway: by sequence model
